A pathway in Homo sapiens.

How the pathway is wired:
- UBB -> A3G (APOBEC3G) {Ub}
- CBFB -> (CBFB, Vif) (with Vif)
- (CBFB, Vif) -> ELOC:ELOB:CBFB:Vif complex
- (RUNX1 (LOC100506403), CBFB) -> Gene expression

Also drawn, without a connecting line: A3G (APOBEC3G) {Ub}

Members (9): CUL5, LOC100506403, ELOC, APOBEC3G, CBFB, UBB, ELOB, vif, RBX1

Pathway name: Dual hijack model of Vif in HIV infection
Homo sapiens pathway, WikiPathways WP3300
Classified as: human immunodeficiency virus infectious disease; regulatory pathway

By hijacking CBF-b, Vif (Viral infectivity factor, HIV protein) is manipulating the ubquitination machinery and adversely effecting host transcriptional regulation.
This pathways was adapted from figure 3 in Fraser et al. Viral proteins are highlighted in yellow.

Diagram labels: Ubiquitin ligation
References:
- Fraser JS et al. (2013) From systems to structure: bridging networks and mechanism. Mol Cell. PMID 23352243